onjisaponin B
Rattus norvegicus, Comparative Toxicogenomics Database, MeSH C474233

Onjisaponin B results in increased degradation of protein mutant form:
- Htt, Snca (PMID 24248062)

Effects on cell and tissue processes:
- onjisaponin B results in increased positive regulation of autophagy, in PC12 Cells (PMID 24248062)
